20-hydroxyecdysonate (cpd33383) in ModelSEED biochemistry

formula C27H41O9, charge -1, mass 509.615; SMILES CC(O)(CC[C@@H](O)C(C)(O)[C@H]1CC[C@@]2(O)C3=CC(=O)[C@@H]4C[C@@H](O)[C@@H](O)C[C@]4(C)[C@H]3CC[C@]12C)C(=O)[O-]; InChIKey CBVIQTRBPLDFEH-CPDIQSOBSA-M

Synonyms: 20-hydroxyecdysonic acid

MetaCyc CPD-15602

Formed in:
- O2 + Reduced flavin + 20-hydroxyecdysone-26-aldehyde <=> H2O + 2 H+ + Flavin + 20-hydroxyecdysonate (rxn46286)
- 3 O2 + 20-Hydroxyecdysone + 3 Reduced flavin <=> 4 H2O + 4 H+ + 3 Flavin + 20-hydroxyecdysonate (rxn47236)